EC 2.2.1.1: transketolase (BRENDA) (part 5 of 11)
Reaction: sedoheptulose 7-phosphate + D-glyceraldehyde 3-phosphate = D-ribose 5-phosphate + D-xylulose 5-phosphate

Ki:
- 0.305 mM for p-hydroxyphenylpyruvate (with hydroxypyruvate as substrate); Plasmodium falciparum [Joshi 2008]

IC50:
- 0.1 mM for 1-(5-chloro-2-hydroxy-4-nitrophenyl)-3-phenylurea (pH 7.6, 37°C); Homo sapiens [Obiol-Pardo 2012]
- 0.15 mM for 1-(5-hydroxynaphthalen-1-yl)-3-(2-methyl-5-nitrophenyl)urea (pH 7.6, 37°C); Homo sapiens [Obiol-Pardo 2012]
- 0.2 mM for 1-(3-chloro-2-methylphenyl)-3-(2-hydroxy-5-nitrophenyl)urea (pH 7.6, 37°C); Homo sapiens [Obiol-Pardo 2012]

KM:
- kinetic data concerning the lag phase of transketolase reaction; Saccharomyces cerevisiae [Egan 1981]
- modeling and simulation of the reaction. Among six kinetic parameters that govern the performance of the reaction, the modification of the MichaelisMenten constant for glycolaldehyde, inhibition constant for beta-hydroxypyruvate and the rate of reaction result in a positive effect on the performance of the reaction. An increase of inhibition constant for beta-hydroxypyruvate by 10fold yields a 35% increase in the level of achieved conversion. A 10fold decrease in Michaelis-Menten constant for glycolaldehyde has similar results, 36%. A 10fold increase of the rate of reaction results in almost 150% increase in the achievable product concentration; Escherichia coli [Sayar 2009a]
- 0.0003 mM for thiamine diphosphate (H481A); Saccharomyces cerevisiae [Wikner 1997]
- 0.0004 mM for thiamine diphosphate (in the presence of Mg2+); Homo sapiens [Warnock 1982]
- 0.0005 mM for thiamine diphosphate (H30N, H418S); Saccharomyces cerevisiae [Wikner 1997]
- 0.0005 mM for thiamine diphosphate (H469A); Saccharomyces cerevisiae [Nilsson 1997]
- 0.0006 mM for thiamine diphosphate (wild-type); Saccharomyces cerevisiae [Nilsson 1997, Wikner 1997]
- 0.0007 mM for thiamine diphosphate (H481Q); Saccharomyces cerevisiae [Wikner 1997]
- 0.0008 mM for thiamine diphosphate (H30A); Saccharomyces cerevisiae [Wikner 1997]
- 0.0012 mM for thiamine diphosphate (D477A); Saccharomyces cerevisiae [Nilsson 1997]
- 0.0012 mM for thiamine diphosphate (H263A); Saccharomyces cerevisiae [Wikner 1997]
- 0.0018 mM for thiamine diphosphate (H69A); Saccharomyces cerevisiae [Wikner 1997]
- 0.0019 mM for thiamine diphosphate (R359A); Saccharomyces cerevisiae [Nilsson 1997]
- 0.0024 mM for thiamine diphosphate (R528A); Saccharomyces cerevisiae [Nilsson 1997]
- 0.0054 mM for thiamine diphosphate; Cyberlindnera jadinii [Klein 1977]
- 0.0056 mM for D-xylulose 5-phosphate (wild-type, pH 6.7, 25°C); Cereibacter sphaeroides [Bobst 2004]
- 0.007 mM for D-ribose 5-phosphate (and second value 0.698 mM, pH 7.6, presence of 0.1 mM Ca2+, temperature not specified in the publication); Saccharomyces cerevisiae [Solovjeva 2012]
- 0.007 mM for thiamine diphosphate; Mus musculus [Blass 1982]
- 0.011 mM for D-xylulose 5-phosphate (pH 7.6, 22°C); Homo sapiens [Meshalkina 2010]
- 0.011 mM for D-xylulose 5-phosphate (wild-type, pH 7.8, 25°C); Cereibacter sphaeroides [Bobst 2004]
- 0.014 mM for D-ribose 5-phosphate (pH 7.6, 25°C, affinity to the first active center when the second center is unoccupied, presence of Ca2+); Saccharomyces cerevisiae [Sevostyanova 2009]
- 0.015 mM for D-xylulose 5-phosphate (mutant C160A, pH 7.8, 25°C); Cereibacter sphaeroides [Bobst 2004]
- 0.02 mM for D-xylulose 5-phosphate (mutant C160D, pH 8.5, 25°C); Cereibacter sphaeroides [Bobst 2004]
- 0.021 mM for D-xylulose 5-phosphate (pH 7.6, 25°C, affinity to the first active center when the second center is unoccupied, presence of Ca2+); Saccharomyces cerevisiae [Sevostyanova 2009]
- 0.023 mM for D-erythrose 4-phosphate (with excess D-xylose 5-phosphate as cosubstrate, at pH 7.5 and 37°C); Salmonella enterica subsp. enterica serovar Typhimurium [Shaw 2018]
- 0.023 mM for D-xylulose 5-phosphate (H263A); Saccharomyces cerevisiae [Wikner 1997]
- 0.025 mM for D-xylulose 5-phosphate; Rattus norvegicus [Paoletti 1983]
- 0.025 mM for D-xylulose 5-phosphate (and second value 0.773 mM, pH 7.6, presence of 0.1 mM Ca2+, temperature not specified in the publication); Saccharomyces cerevisiae [Solovjeva 2012]
- 0.029 mM for D-fructose 6-phosphate (wild type enzyme, at pH 8.0 and 25°C); Scheffersomyces stipitis [Hsu 2016]
- 0.03 mM for D-xylulose 5-phosphate (pH 7.6, 25°C); Mycobacterium tuberculosis [Shcherbakova 2022]
- 0.031 mM for sedoheptulose 7-phosphate (wild type enzyme, at pH 8.0 and 25°C); Scheffersomyces stipitis [Hsu 2016]
- 0.033 mM for D-xylulose 5-phosphate (mutant C160S, pH 7.9, 25°C); Cereibacter sphaeroides [Bobst 2004]
- 0.034 mM for D-xylulose 5-phosphate (wild-type, pH 8.5, 25°C); Cereibacter sphaeroides [Bobst 2004]
- 0.0362 mM for D-ribose 5-phosphate (wild-type); Rattus norvegicus [Soh 1998]
- 0.0365 mM for Xylulose 5-phosphate (KM for the first active center of transketolase in the presence of Ca2+); Saccharomyces cerevisiae [Sevostyanova 2008]
- 0.038 mM for D-xylulose 5-phosphate; Oryctolagus cuniculus [Masri 1988]
- 0.0399 mM for D-xylulose 5-phosphate (wild-type); Rattus norvegicus [Soh 1998]
- 0.04 mM for D-xylulose 5-phosphate (presence of 1 mM D-ribose 5-phosphate, pH 7.6, temperature not specified in the publication); Homo sapiens [Meshalkina 2011]
- 0.058 mM for D-ribose 5-phosphate (with excess D-xylose 5-phosphate as cosubstrate, at pH 7.5 and 37°C); Salmonella enterica subsp. enterica serovar Typhimurium [Shaw 2018]
- 0.06 mM for D-ribose 5-phosphate (first active center of transketolase); Saccharomyces cerevisiae [Yurshev 2007]
- 0.06 mM for D-ribose 5-phosphate (pH 7.6, 25°C, affinity to the first active center when the second center is unoccupied); Saccharomyces cerevisiae [Yurshev 2007]
- 0.063 mM for D-ribose 5-phosphate (pH 7.6, 22°C); Homo sapiens [Meshalkina 2010]
- 0.065 mM for D-xylulose 5-phosphate (mutant C160E, pH 7.6, 25°C); Cereibacter sphaeroides [Bobst 2004]
- 0.067 mM for D-xylulose 5-phosphate; Spinacia oleracea [Teige 1989]
- 0.07 mM for D-xylulose 5-phosphate (wild-type); Saccharomyces cerevisiae [Wikner 1997]
- 0.073 mM for D-xylulose 5-phosphate (wild-type); Saccharomyces cerevisiae [Nilsson 1997]
- 0.075 mM for D-xylulose 5-phosphate (pH 7.6, temperature not specified in the publication); Saccharomyces cerevisiae [Solovjeva 2012]
- 0.08 mM for D-ribose 5-phosphate (hemiholotransketolase 2, i.e., transketolase, in which the functional active center has a lower affinity for thiamine diphosphate than hemiholotransketolase 1); Saccharomyces cerevisiae [Yurshev 2007]
- 0.082 mM for D-erythrose 4-phosphate (with excess D-xylose 5-phosphate as cosubstrate, at pH 7.5 and 37°C); Salmonella enterica subsp. enterica serovar Typhimurium [Shaw 2018]
- 0.09 mM for D-erythrose 4-phosphate; Escherichia coli [Sprenger 1995, Schenk 1998]
- 0.09 mM for D-ribose 5-phosphate (hemiholotransketolase 1, i. e. transketolase, in which the functional active center has a higher affinity for the coenzyme than the other active center); Saccharomyces cerevisiae [Yurshev 2007]
- 0.093 mM for D-ribose 5-phosphate (H263A); Saccharomyces cerevisiae [Wikner 1997]
- 0.095 mM for D-ribose 5-phosphate; Oryctolagus cuniculus [Masri 1988]
- 0.099 mM for D-erythrose 4-phosphate (with excess D-xylose 5-phosphate as cosubstrate, at pH 7.5 and 37°C); Salmonella enterica subsp. enterica serovar Typhimurium [Shaw 2018]
- 0.1 mM for D-xylulose 5-phosphate (presence of 2 mM D-ribose 5-phosphate, pH 7.6, temperature not specified in the publication); Homo sapiens [Meshalkina 2011]
- 0.115 mM for D-xylulose 5-phosphate (pH 7.6, 25°C, affinity to the first active center when the second center is unoccupied, presence of Mg2+); Saccharomyces cerevisiae [Sevostyanova 2009]
- 0.115 mM for D-xylulose 5-phosphate (pH 7.6, 25°C, affinity to the second active center when the first center is occupied, presence of Mg2+); Saccharomyces cerevisiae [Sevostyanova 2009]
- 0.12 mM for D-ribose 5-phosphate (isoform TKTc, at pH 7.5 and 55°C); Bacillus methanolicus [Markert 2014]
- 0.12 mM for D-xylulose 5-phosphate ((+ D-ribose 5-phosphate)); Mus musculus [Blass 1982]
- 0.12 mM for D-xylulose 5-phosphate (with excess D-erythrose 4-phosphate as cosubstrate, at pH 7.5 and 37°C); Salmonella enterica subsp. enterica serovar Typhimurium [Shaw 2018]
- 0.13 mM for D-ribose-5-phosphate (at pH 7.5 and 50°C); Geobacillus stearothermophilus [Abdoul-Zabar 2013]
- 0.134 mM for D-ribose 5-phosphate (pH 7.6, 25°C); Mycobacterium tuberculosis [Shcherbakova 2022]
- 0.145 mM for D-xylulose 5-phosphate (wild type enzyme, with D-erythrose 4-phosphate as cosubstrate, at pH 8.0 and 25°C); Scheffersomyces stipitis [Hsu 2016]
- 0.146 mM for D-ribose 5-phosphate (wild-type); Saccharomyces cerevisiae [Nilsson 1997, Wikner 1997]
- 0.15 mM for D-ribose 5-phosphate (H481A); Saccharomyces cerevisiae [Wikner 1997]
- 0.15 mM for D-xylulose 5-phosphate ((+ D-ribose 5-phosphate)); Homo sapiens [Takeuchi 1986]
- 0.15 mM for D-xylulose 5-phosphate (isoform TKTc, at pH 7.5 and 55°C); Bacillus methanolicus [Markert 2014]
- 0.159 mM for D-ribose 5-phosphate (pH 7.6, temperature not specified in the publication); Saccharomyces cerevisiae [Solovjeva 2012]
- 0.16 mM for D-xylulose 5-phosphate; Escherichia coli [Sprenger 1995, Schenk 1998]
- 0.16 mM for Xylulose 5-phosphate (KM for the second active center of transketolase in the presence of Ca2+); Saccharomyces cerevisiae [Sevostyanova 2008]
- 0.163 mM for D-xylulose 5-phosphate (R359A); Saccharomyces cerevisiae [Nilsson 1997]
- 0.17 mM for D-xylulose 5-phosphate (with excess D-erythrose 4-phosphate as cosubstrate, at pH 7.5 and 37°C); Salmonella enterica subsp. enterica serovar Typhimurium [Shaw 2018]
- 0.18 mM for D-xylulose 5-phosphate ((+ D-ribose 5-phosphate)); Homo sapiens [Warnock 1982]
- 0.18 mM for D-xylulose 5-phosphate (with excess D-erythrose 4-phosphate as cosubstrate, at pH 7.5 and 37°C); Salmonella enterica subsp. enterica serovar Typhimurium [Shaw 2018]
- 0.183 mM for D-xylulose 5-phosphate (wild type enzyme, with D-ribose 5-phosphate as cosubstrate, at pH 8.0 and 25°C); Scheffersomyces stipitis [Hsu 2016]
- 0.193 mM for D-ribose 5-phosphate (H69A); Saccharomyces cerevisiae [Wikner 1997]
- 0.2 mM for D-ribose-5-phosphate (at pH 7.5 and 25°C); Geobacillus stearothermophilus [Abdoul-Zabar 2013]
- 0.2 mM for D-xylulose 5-phosphate (pH 7.5, 22°C); Trypanosoma brucei [Stoffel 2011]
- 0.2 mM for D-xylulose 5-phosphate (presence of 5 mM D-ribose 5-phosphate, pH 7.6, temperature not specified in the publication); Homo sapiens [Meshalkina 2011]
- 0.21 mM for D-xylulose 5-phosphate; Saccharomyces cerevisiae [Racker 1961, Kochetov 1982b, Schenk 1998]
- 0.21 mM for D-xylulose 5-phosphate ((+ D-ribose 5-phosphate)); Saccharomyces cerevisiae [Racker 1961]
- 0.23 mM for D-xylulose 5-phosphate (isoform TKTp, at pH 7.7 and 55°C); Bacillus methanolicus [Markert 2014]
- 0.232 mM for D-xylulose 5-phosphate (mutant enzyme H27A, with D-ribose 5-phosphate as cosubstrate, at pH 8.0 and 25°C); Scheffersomyces stipitis [Hsu 2016]
- 0.25 mM for D-fructose 6-phosphate (isoform TKTp, at pH 7.7 and 55°C); Bacillus methanolicus [Markert 2014]
- 0.25 mM for D-ribose 5-phosphate (isoform TKTp, at pH 7.7 and 55°C); Bacillus methanolicus [Markert 2014]
- 0.25 mM for D-ribose 5-phosphate (pH 7.6, 25°C, affinity to the second active center when the first center is occupied); Saccharomyces cerevisiae [Yurshev 2007]
- 0.25 mM for D-ribose 5-phosphate (second active center of transketolase); Saccharomyces cerevisiae [Yurshev 2007]
- 0.255 mM for D-xylulose 5-phosphate (recombinant enzyme, pH 7.6, 30°C); Homo sapiens [Mitschke 2010]
- 0.27 mM for D-xylulose 5-phosphate (with excess D-ribose 5-phosphate as cosubstrate, at pH 7.5 and 37°C); Salmonella enterica subsp. enterica serovar Typhimurium [Shaw 2018]
- 0.29 mM for D-ribose 5-phosphate (H30A); Saccharomyces cerevisiae [Wikner 1997]
- 0.29 mM for D-xylulose 5-phosphate (with excess D-ribose 5-phosphate as cosubstrate, at pH 7.5 and 37°C); Salmonella enterica subsp. enterica serovar Typhimurium [Shaw 2018]
- 0.294 mM for sedoheptulose 7-phosphate (mutant enzyme H27A, with D-ribose 5-phosphate as cosubstrate, at pH 8.0 and 25°C); Scheffersomyces stipitis [Hsu 2016]
- 0.3 mM for D-ribose 5-phosphate (cosubstrate D-xylulose 5-phosphate); Homo sapiens [Warnock 1982]
- 0.303 mM for D-xylulose 5-phosphate (His-tagged recombinant enzyme, pH 7.6, 30°C); Homo sapiens [Mitschke 2010]
- 0.318 mM for D-xylulose 5-phosphate (R528A); Saccharomyces cerevisiae [Nilsson 1997]
- 0.33 mM for D-ribose 5-phosphate; Spinacia oleracea [Teige 1989]
- 0.33 mM for D-ribose 5-phosphate (cosubstrate D-xylulose 5-phosphate); Mus musculus [Blass 1982]
- 0.34 mM for D-fructose 6-phosphate (pH 7.6, temperature not specified in the publication); Homo sapiens [Meshalkina 2011]
- 0.356 mM for D-ribose 5-phosphate (wild-type, pH 6.7, 25°C); Cereibacter sphaeroides [Bobst 2004]
- 0.36 mM for D-erythrose 4-phosphate; Homo sapiens [Schenk 1998]
- 0.4 mM for D-ribose 5-phosphate; Saccharomyces cerevisiae, Spinacia oleracea [Racker 1961, Kochetov 1982b, Schenk 1998]
- 0.4 mM for D-ribose 5-phosphate (cosubstrate D-xylulose 5-phosphate); Saccharomyces cerevisiae [Racker 1961]
- 0.4 mM for D-ribose 5-phosphate (pH 7.6, 25°C, affinity to the first active center when the second center is unoccupied, presence of Mg2+); Saccharomyces cerevisiae [Sevostyanova 2009]
- 0.4 mM for D-ribose 5-phosphate (pH 7.6, 25°C, affinity to the second active center when the first center is occupied, presence of Mg2+); Saccharomyces cerevisiae [Sevostyanova 2009]
- 0.4 mM for D-xylulose 5-phosphate (H69A); Saccharomyces cerevisiae [Wikner 1997]
- 0.4 mM for D-xylulose 5-phosphate (pH 7.6, 37°C); Mycobacterium tuberculosis [Fullam 2012]
- 0.41 mM for D-xylulose 5-phosphate (presence of 10 mM D-ribose 5-phosphate, pH 7.6, temperature not specified in the publication); Homo sapiens [Meshalkina 2011]
- 0.436 mM for D-ribose 5-phosphate (mutant C160S, pH 7.9, 25°C); Cereibacter sphaeroides [Bobst 2004]
- 0.44 mM for D-xylulose 5-phosphate ((+ D-ribose 5-phosphate)); Rattus norvegicus [Paoletti 1986]
- 0.4579 mM for D-xylulose 5-phosphate (R433A); Rattus norvegicus [Soh 1998]
- 0.48 mM for D-ribose 5-phosphate (recombinant enzyme, pH 7.6, 30°C); Homo sapiens [Mitschke 2010]
- 0.49 mM for D-xylulose 5-phosphate; Homo sapiens [Schenk 1998]
- 0.5 mM for D-xylulose 5-phosphate (pH 7.6, 25°C, affinity to the second active center when the first center is occupied, presence of Ca2+); Saccharomyces cerevisiae [Sevostyanova 2009]
- 0.517 mM for D-xylulose 5-phosphate (mutant enzyme R356L, with D-ribose 5-phosphate as cosubstrate, at pH 8.0 and 25°C); Scheffersomyces stipitis [Hsu 2016]
- 0.53 mM for D-ribose 5-phosphate; Homo sapiens [Schenk 1998]
- 0.595 mM for D-xylulose 5-phosphate (D477A); Saccharomyces cerevisiae [Nilsson 1997]
- 0.6 mM for D-fructose 6-phosphate (pH 7.6, 37°C); Mycobacterium tuberculosis [Fullam 2012]
- 0.6 mM for D-ribose 5-phosphate (pH 7.6, 25°C, affinity to the second active center when the first center is occupied, presence of Ca2+); Saccharomyces cerevisiae [Sevostyanova 2009]
- 0.61 mM for D-ribose 5-phosphate (His-tagged recombinant enzyme, pH 7.6, 30°C); Homo sapiens [Mitschke 2010]
- 0.61 mM for fructose 6-phosphate; Leishmania mexicana [Naula 2008]
- 0.63 mM for D-ribose 5-phosphate (cosubstrate D-xylulose 5-phosphate); Homo sapiens [Mocali 1989]
- 0.66 mM for D-ribose 5-phosphate (with excess D-xylose 5-phosphate as cosubstrate, at pH 7.5 and 37°C); Salmonella enterica subsp. enterica serovar Typhimurium [Shaw 2018]
- 0.67 mM for D-glyceraldehyde 3-phosphate (isoform TKTp, at pH 7.7 and 55°C); Bacillus methanolicus [Markert 2014]
- 0.68 mM for D-xylulose 5-phosphate (mutant enzyme R525L, with D-ribose 5-phosphate as cosubstrate, at pH 8.0 and 25°C); Scheffersomyces stipitis [Hsu 2016]
- 0.698 mM for D-ribose 5-phosphate (and first value 0.007 mM, pH 7.6, presence of 0.1 mM Ca2+, temperature not specified in the publication); Saccharomyces cerevisiae [Solovjeva 2012]
- 0.72 mM for D-fructose 6-phosphate (isoform TKTc, at pH 7.5 and 55°C); Bacillus methanolicus [Markert 2014]
- 0.72 mM for D-ribose 5-phosphate (cosubstrate D-xylulose 5-phosphate); Rattus norvegicus [Paoletti 1986]
- 0.73 mM for D-ribose 5-phosphate (with excess D-xylose 5-phosphate as cosubstrate, at pH 7.5 and 37°C); Salmonella enterica subsp. enterica serovar Typhimurium [Shaw 2018]
- 0.739 mM for D-ribose 5-phosphate (mutant C160E, pH 7.6, 25°C); Cereibacter sphaeroides [Bobst 2004]
- 0.75 mM for D-xylulose 5-phosphate (with excess D-ribose 5-phosphate as cosubstrate, at pH 7.5 and 37°C); Salmonella enterica subsp. enterica serovar Typhimurium [Shaw 2018]
- 0.773 mM for D-xylulose 5-phosphate (and first value 0.025 mM, pH 7.6, presence of 0.1 mM Ca2+, temperature not specified in the publication); Saccharomyces cerevisiae [Solovjeva 2012]
- 0.8 mM for D-ribose 5-phosphate (pH 7.5, 22°C); Trypanosoma brucei [Stoffel 2011]
- 0.8 mM for D-ribose 5-phosphate (pH 7.6, 37°C); Mycobacterium tuberculosis [Fullam 2012]
- 0.829 mM for D-xylulose 5-phosphate (H469A); Saccharomyces cerevisiae [Nilsson 1997]
- 0.837 mM for D-ribose 5-phosphate (mutant C160D, pH 8.5, 25°C); Cereibacter sphaeroides [Bobst 2004]
- 0.879 mM for D-ribose 5-phosphate (R433A); Rattus norvegicus [Soh 1998]
- 0.882 mM for D-ribose 5-phosphate (mutant C160A, pH 7.8, 25°C); Cereibacter sphaeroides [Bobst 2004]
- 0.92 mM for D-glyceraldehyde 3-phosphate (isoform TKTc, at pH 7.5 and 55°C); Bacillus methanolicus [Markert 2014]
- 0.949 mM for D-ribose 5-phosphate (wild-type, pH 7.8, 25°C); Cereibacter sphaeroides [Bobst 2004]
- 1.01 mM for D-xylulose 5-phosphate (H30A); Saccharomyces cerevisiae [Wikner 1997]
- 1.1 mM for fructose 6-phosphate; Escherichia coli [Sprenger 1995, Schenk 1998]
- 1.24 mM for D-xylulose 5-phosphate (H481A); Saccharomyces cerevisiae [Wikner 1997]
- 1.3 mM for 3-formylbenzoic acid (mutant enzyme S385Y/D469T/R520Q, at pH 7.0 and 22°C); Escherichia coli [Payongsri 2015]
- 1.4 mM for D-ribose 5-phosphate; Escherichia coli [Sprenger 1995, Schenk 1998]
- 1.7 mM for 3-formylbenzoic acid (mutant enzyme S385T/D469T/R520Q, at pH 7.0 and 22°C); Escherichia coli [Payongsri 2015]
- 1.75 mM for D-ribose 5-phosphate (D477A); Saccharomyces cerevisiae [Nilsson 1997]
- 1.8 mM for fructose 6-phosphate; Saccharomyces cerevisiae [Racker 1961, Kochetov 1982b, Schenk 1998]
- 1.8 mM for fructose 6-phosphate ((+ ribose 5-phosphate)); Saccharomyces cerevisiae [Racker 1961]
- 10 mM for D,L-glyceraldehyde; Escherichia coli [Sprenger 1995]
- 11 mM for fructose 6-phosphate; Oryctolagus cuniculus [Masri 1988]
- 120 mM for L-Lyxose; Spinacia oleracea [Schenk 1998]
- 13 mM for 3-formylbenzoic acid (mutant enzyme D469T/R520Q, at pH 7.0 and 22°C); Escherichia coli [Payongsri 2015]
- 13 mM for 4-formylbenzoic acid (mutant enzyme S385Y/D469T/R520Q, at pH 7.0 and 22°C); Escherichia coli [Payongsri 2015]
- 14 mM for glycolaldehyde; Escherichia coli [Sprenger 1995]
- 140 mM for propionaldehyde (wild-type, in the presence of 50 mM Li-hydroxypyruvate, 50 mM propionaldehyde, and 50 mM Tris-HCl, 2.4 mM thiamine diphosphate, 9 mM MgCl2, pH 7.0); Escherichia coli [Hibbert 2008]
- 150 mM for D-erythrose; Escherichia coli [Sprenger 1995]
- 18 mM for 3-formylbenzoic acid (mutant enzyme S385E/D469T/R520Q, at pH 7.0 and 22°C); Escherichia coli [Payongsri 2015]
- 18 mM for Hydroxypyruvate; Escherichia coli [Sprenger 1995, Schenk 1998]
- 180 mM for 3-Hydroxybenzaldehyde (mutant enzyme S385T/D469T/R520Q, at pH 7.0 and 22°C); Escherichia coli [Payongsri 2015]
- 2-3 mM for 4-formylbenzoic acid (mutant enzyme S385T/D469T/R520Q, at pH 7.0 and 22°C); Escherichia coli [Payongsri 2015]
- 2.1 mM for D,L-glyceraldehyde 3-phosphate; Escherichia coli [Sprenger 1995, Schenk 1998]
- 2.25 mM for fructose-6-phosphate; Plasmodium falciparum [Joshi 2008]
- 2.316 mM for D-ribose 5-phosphate (wild-type, pH 8.5, 25°C); Cereibacter sphaeroides [Bobst 2004]
- 2.75 mM for D-ribose-5-phosphate (pH 7.5); Leishmania mexicana [Veitch 2004]
- 200 mM for glycolaldehyde (mutant A29E, in the presence of 50 mM hydroxypyruvate); Escherichia coli [Hibbert 2007]
- 230 mM for D-ribose; Spinacia oleracea [Schenk 1998]
- 245 mM for 3-Hydroxybenzaldehyde (mutant enzyme S385E/D469T/R520Q, at pH 7.0 and 22°C); Escherichia coli [Payongsri 2015]
- 25 mM for 4-formylbenzoic acid (mutant enzyme D469T/R520Q, at pH 7.0 and 22°C); Escherichia coli [Payongsri 2015]
- 251 mM for 4-formylbenzoic acid (mutant enzyme D469T, at pH 7.0 and 22°C); Escherichia coli [Payongsri 2015]
- 26 mM for lithium beta-hydroxypyruvate (pH 7.0, 25°C); Escherichia coli [Matosevic 2009]
- 3.2 mM for fructose 6-phosphate; Spinacia oleracea [Schenk 1998]
- 3.35 mM for D-xylulose 5-phosphate (H481S); Saccharomyces cerevisiae [Wikner 1997]
- 300 mM for L-glyceraldehyde (Km above 300 mM, at pH 7.2 and 50°C); Geobacillus stearothermophilus [Abdoul Zabar 2015]
- 300 mM for L-lactaldehyde (Km above 300 mM, at pH 7.2 and 50°C); Geobacillus stearothermophilus [Abdoul Zabar 2015]
- 31 mM for formaldehyde; Escherichia coli [Sprenger 1995]
- 33 mM for Hydroxypyruvate; Saccharomyces cerevisiae [Schenk 1998]
- 35 mM for glycolaldehyde (wild-type, in the presence of 50 mM hydroxypyruvate); Escherichia coli [Hibbert 2007]
- 390 mM for 3-Hydroxybenzaldehyde (mutant enzyme S385Y/D469T/R520Q, at pH 7.0 and 22°C); Escherichia coli [Payongsri 2015]
- 4 mM for sedoheptulose 7-phosphate; Escherichia coli [Sprenger 1995]
- 4.08 mM for D-xylulose 5-phosphate (H481Q); Saccharomyces cerevisiae [Wikner 1997]
- 4.78 mM for Hydroxypyruvate; Plasmodium falciparum [Joshi 2008]
- 4.9 mM for glyceraldehyde 3-phosphate; Saccharomyces cerevisiae [Schenk 1998]
- 4.9 mM for L-erythrulose (cosubstrate glyceraldehyde 3-phosphate); Saccharomyces cerevisiae [Racker 1961]
- 45 mM for D-xylose; Spinacia oleracea [Schenk 1998]
- 5.2 mM for L-erythrulose (at pH 7.5 and 25°C); Geobacillus stearothermophilus [Abdoul-Zabar 2013]
- 5.3 mM for Hydroxypyruvate (wild-type, in the presence of 50 mM glycolaldehyde); Escherichia coli [Hibbert 2007]
- 5.65 mM for D-ribose 5-phosphate (R359A); Saccharomyces cerevisiae [Nilsson 1997]
- 5.97 mM for D-ribose 5-phosphate (H469A); Saccharomyces cerevisiae [Nilsson 1997]
- 55 mM for L-arabinose; Spinacia oleracea [Schenk 1998]
- 55 mM for propionaldehyde (mutant D469T, in the presence of 50 mM Li-hydroxypyruvate, 50 mM propionaldehyde, and 50 mM Tris-HCl, 2.4 mM thiamine diphosphate, 9 mM MgCl2, pH 7.0); Escherichia coli [Hibbert 2008]
- 56 mM for 3-formylbenzoic acid (mutant enzyme D469T, at pH 7.0 and 22°C); Escherichia coli [Payongsri 2015]
- 6 mM for D-glyceraldehyde (at pH 7.2 and 50°C); Geobacillus stearothermophilus [Abdoul Zabar 2015]
- 6.6 mM for Hydroxypyruvate (mutant A29E, in the presence of 50 mM glycolaldehyde); Escherichia coli [Hibbert 2007]
- 7 mM for D-ribose 5-phosphate (R528A); Saccharomyces cerevisiae [Nilsson 1997]
- 7 mM for fructose 6-phosphate; Homo sapiens [Schenk 1998]
- 72 mM for 4-formylbenzoic acid (mutant enzyme S385E/D469T/R520Q, at pH 7.0 and 22°C); Escherichia coli [Payongsri 2015]
- 8 mM for L-erythrulose (at pH 7.5 and 50°C); Geobacillus stearothermophilus [Abdoul-Zabar 2013]
- 8.4 mM for D-Lactaldehyde (at pH 7.2 and 50°C); Geobacillus stearothermophilus [Abdoul Zabar 2015]

References:
[Teige 1989] Teige, M.; Melzer, M.; Suss, K.H. Purification, properties and in situ localization of the amphibolic enzymes D-ribulose 5-phosphate 3-epimerase and transketolase from spinach chloroplasts (1989), Eur. J. Biochem., 252, 237-244.
[Racker 1961] Racker, E. Transketolase (1961), The Enzymes, 2nd Ed. (Boyer, P. D. , Lardy, H. , Myrbäck, K. , eds. ), 5, 397-406.
[Klein 1977] Klein, H.; Brand, K. Purification and properties of transketolase from Candida utilis (1977), Hoppe-Seyler's Z. Physiol. Chem., 358, 1325-1337.
[Egan 1981] Egan, R.M.; Sable, H.Z. Transketolase kinetics. The slow reconstitution of the holoenzyme is due to rate-limiting dimerization of the subunits (1981), J. Biol. Chem., 256, 4877-4883.
[Kochetov 1982b] Kochetov, G.A. Transketolase from yeast, rat liver, and pig liver (1982), Methods Enzymol., 90, 209-223.
[Mocali 1989] Mocali, A.; Paoletti, F. Transketolase from human leukocytes. Isolation, properties and induction of polyclonal antibodies (1989), Eur. J. Biochem., 180, 213-219.
[Warnock 1982] Warnock, L.G.; Prudhomme, C.R. The isolation and preliminary characterization of apotransketolase from human erythrocytes (1982), Biochem. Biophys. Res. Commun., 106, 719-723.
[Takeuchi 1986] Takeuchi, T.; Nishino, K.; Itokawa, Y. Purification and characterization of, and preparation of an antibody to, transketolase from human red blood cells (1986), Biochim. Biophys. Acta, 872, 24-32.
[Paoletti 1986] Paoletti, F.; Aldinucci, D. Immunoaffinity purification of rat liver transketolase: evidence for multiple forms of the enzyme (1986), Arch. Biochem. Biophys., 245, 212-219.
[Paoletti 1983] Paoletti, F. Purification and properties of transketolase from fresh rat liver (1983), Arch. Biochem. Biophys., 222, 489-496.
[Masri 1988] Masri, S.W.; Ali, M.; Gubler, C.J. Isolation of transketolase from rabbit liver and comparison of some of its kinetic properties with transketolase from other sources (1988), Comp. Biochem. Physiol. B, 90, 167-172.
[Blass 1982] Blass, J.P.; Piacentini, S.; Boldizsar, E.; Baker, A. Kinetic studies of mouse brain transketolase (1982), J. Neurochem., 39, 729-733.
[Nilsson 1997] Nilsson, U.; Meshalkina, L.; Lindqvist, Y.; Schneider, G. Examination of substrate binding in thiamin diphosphate-dependent transketolase by protein crystallography and site-directed mutagenesis (1997), J. Biol. Chem., 272, 1864-1869.
[Wikner 1997] Wikner, C.; Nilsson, U.; Meshalkina, L.; Udekwu, C.; Lindqvist, Y.; Schneider, G. Identification of catalytically important residues in yeast transketolase (1997), Biochemistry, 36, 15643-15649.
[Soh 1998] Soh, Y.; Song, B.J.; Jeng, J.; Kallarakal, A.T. Critical role of Arg433 in rat transketolase activity as probed by site-directed mutagenesis (1998), Biochem. J., 333, 367-372.
[Sprenger 1995] Sprenger, G.A.; Schoerken, U.; Sprenger, G.; Sahm, H. Transketolase A of Escherichia coli K12. Purification and properties of the enzyme from recombinant strains (1995), Eur. J. Biochem., 230, 525-532.
[Schenk 1998] Schenk, G.; Duggleby, R.G.; Nixon, P.F. Properties and functions of the thiamin diphosphate dependent enzyme transketolase (1998), Int. J. Biochem. Cell Biol., 30, 1297-1318.
[Bobst 2004] Bobst, C.E.; Tabita, F.R. The role of cysteine 160 in thiamine diphosphate binding of the Calvin-Benson-Bassham cycle transketolase of Rhodobacter sphaeroides (2004), Arch. Biochem. Biophys., 426, 43-54.
[Veitch 2004] Veitch, N.J.; Maugeri, D.A.; Cazzulo, J.J.; Lindqvist, Y.; Barrett, M.P. Transketolase from Leishmania mexicana has a dual subcellular localization (2004), Biochem. J., 382, 759-767.
[Yurshev 2007] Yurshev, V.A.; Sevostyanova, I.A.; Solovjeva, O.N.; Zabrodskaya, S.V.; Kochetov, G.A. Nonequivalence of transketolase active centers with respect to acceptor substrate binding (2007), Biochem. Biophys. Res. Commun., 361, 1044-1047.
[Naula 2008] Naula, C.; Alibu, V.P.; Brock, J.M.; Veitch, N.J.; Burchmore, R.J.; Barrett, M.P. A new erythrose 4-phosphate dehydrogenase coupled assay for transketolase (2008), J. Biochem. Biophys. Methods, 70, 1185-1187.
[Hibbert 2007] Hibbert, E.G.; Senussi, T.; Costelloe, S.J.; Lei, W.; Smith, M.E.; Ward, J.M.; Hailes, H.C.; Dalby, P.A. Directed evolution of transketolase activity on non-phosphorylated substrates (2007), J. Biotechnol., 131, 425-432.
[Hibbert 2008] Hibbert, E.G.; Senussi, T.; Smith, M.E.; Costelloe, S.J.; Ward, J.M.; Hailes, H.C.; Dalby, P.A. Directed evolution of transketolase substrate specificity towards an aliphatic aldehyde (2008), J. Biotechnol., 134, 240-245.
[Joshi 2008] Joshi, S.; Singh, A.R.; Kumar, A.; Misra, P.C.; Siddiqi, M.I.; Saxena, J.K. Molecular cloning and characterization of Plasmodium falciparum transketolase (2008), Mol. Biochem. Parasitol., 160, 32-41.
[Sevostyanova 2008] Sevostyanova, I.A.; Yurshev, V.A.; Solovjeva, O.N.; Zabrodskaya, S.V.; Kochetov, G.A. Effect of bivalent cations on the interaction of transketolase with its donor substrate (2008), Proteins, 71, 541-545.
[Sayar 2009a] Sayar, N.; Chen, B.; Lye, G.; Woodley, J. Modelling and simulation of a transketolase mediated reaction: Sensitivity analysis of kinetic parameters (2009), Biochem. Eng. J., 47, 1-9.
[Sevostyanova 2009] Sevostyanova, I.A.; Selivanov, V.A.; Yurshev, V.A.; Solovjeva, O.N.; Zabrodskaya, S.V.; Kochetov, G.A. Cooperative binding of substrates to transketolase from Saccharomyces cerevisiae (2009), Biochemistry (Moscow), 74, 789-792.
[Matosevic 2009] Matosevic, S.; Lye, G.J.; Baganz, F. Design and characterization of a prototype enzyme microreactor: Quantification of immobilized transketolase kinetics (2009), Biotechnol. Prog., 26, 118-126.
[Meshalkina 2011] Meshalkina, L.E.; Solovjeva, O.N.; Kochetov, G.A. Interaction of transketolase from human tissues with substrates (2011), Biochemistry (Moscow), 76, 1061-1064.
[Meshalkina 2010] Meshalkina, L.E.; Solovjeva, O.N.; Khodak, Y.A.; Drutsa, V.L.; Kochetov, G.A. Isolation and properties of human transketolase (2010), Biochemistry (Moscow), 75, 873-880.
[Mitschke 2010] Mitschke, L.; Parthier, C.; Schroeder-Tittmann, K.; Coy, J.; Luedtke, S.; Tittmann, K. The crystal structure of human transketolase and new insights into its mode of action (2010), J. Biol. Chem., 285, 31559-31570.
[Stoffel 2011] Stoffel, S.A.; Alibu, V.P.; Hubert, J.; Ebikeme, C.; Portais, J.C.; Bringaud, F.; Schweingruber, M.E.; Barrett, M.P. Transketolase in Trypanosoma brucei (2011), Mol. Biochem. Parasitol., 179, 1-7.
[Fullam 2012] Fullam, E.; Pojer, F.; Bergfors, T.; Jones, T.; Cole, S. Structure and function of the transketolase from Mycobacterium tuberculosis and comparison with the human enzyme (2012), Open Biology, 2, 110026.
[Obiol-Pardo 2012] Obiol-Pardo, C.; Alcarraz-Vizan, G.; Cascante, M.; Rubio-Martinez, J. Diphenyl urea derivatives as inhibitors of transketolase: a structure-based virtual screening (2012), PLoS ONE, 7, e32276.
[Solovjeva 2012] Solovjeva, O.N.; Sevostyanova, I.A.; Yurshev, V.A.; Selivanov, V.A.; Kochetov, G.A. Effects of free Ca2+ on kinetic characteristics of holotransketolase (2012), Protein J., 31, 137-140.
[Abdoul-Zabar 2013] Abdoul-Zabar, J.; Sorel, I.; Helaine, V.; Charmantray, F.; Devamani, T.; Yi, D.; De Berardinis, V.; Louis, D.; Marliere, P.; Fessner, W.; Hecquet, L. Thermostable transketolase from Geobacillus stearothermophilus: Characterization and catalytic properties (2013), Adv. Synth. Catal., 355, 116-128.
[Abdoul Zabar 2015] Abdoul Zabar, J.; Lorilliere, M.; Yi, D.; Thangavelu, S.; Devamani, T.; Nauton, L.; Charmantray, F.; Helaine, V.; Fessner, W.; Hecquet, L. Engineering a thermostable transketolase for unnatural conversion of (2S)-hydroxyaldehydes (2015), Adv. Synth. Catal., 357, 1715-1720.
[Markert 2014] Markert, B.; Stolzenberger, J.; Brautaset, T.; Wendisch, V.F. Characterization of two transketolases encoded on the chromosome and the plasmid pBM19 of the facultative ribulose monophosphate cycle methylotroph Bacillus methanolicus (2014), BMC Microbiol., 14, 7.
[Payongsri 2015] Payongsri, P.; Steadman, D.; Hailes, H.C.; Dalby, P.A. Second generation engineering of transketolase for polar aromatic aldehyde substrates (2015), Enzyme Microb. Technol., 71, 45-52 .
[Shaw 2018] Shaw, J.A.; Henard, C.A.; Liu, L.; Dieckman, L.M.; Vazquez-Torres, A.; Bourret, T.J. Salmonella enterica serovar Typhimurium has three transketolase enzymes contributing to the pentose phosphate pathway (2018), J. Biol. Chem., 293, 11271-11282 .
[Hsu 2016] Hsu, L.J.; Hsu, N.S.; Wang, Y.L.; Wu, C.J.; Li, T.L. Structural and biochemical interrogation on transketolase from Pichia stipitis for new functionality (2016), Protein Eng. Des. Sel., 29, 513-522 .
[Shcherbakova 2022] Shcherbakova, T.A.; Baldin, S.M.; Shumkov, M.S.; Gushchina, I.V.; Nilov, D.K.; Svedas, V.K. Isolation and biochemical characterization of recombinant transketolase from Mycobacterium tuberculosis (2022), Acta naturae, 14, 93-97.